Possible Homo sapiens genes, matched automatically to the figure's text: MCM3, MCM6, CDK1, POLA1, LATS1, LATS2, CDC25A, LIN52, CDC6, MCM4, RUNX2, RBBP4

Caption: Interconnections between the Hippo and RB/E2F pathways. (A) Common regulation of cell cycle genes by YAP/TAZ-TEAD and activating E2F transcription factors. (B) Negative regulation of cell cycle gene transcription by LATS1/2 through activation of the repressive DREAM complex. (C) Regulation of osteogenic differentiation by TAZ and RB through activation of RUNX2 transcription factors.
Paper: Control of proliferation and cancer growth by the Hippo signaling pathway. Ursula Ehmer, et al. Mol Cancer Res. ;14(2):127-140. PMC4755889, Figure 3
Pathway figure: Interconnections between the Hippo and RB/E2F pathways
